Organism: Homo sapiens

Regulation collected from pathway and interaction resources:
1. ENHO (Adropin) activates [this gene product] [CellChatDB, Cellinker, connectomeDB2020, scConnect; PMID 28476646]
2. E2F1 (Transcription factor E2F1) induces transcription of [this gene product] [ENCODE-proximal, ExTRI, NTNU.Curated, PAZAR, DoRothEA confidence D; PMID 22912338]
3. E2F4 (Transcription factor E2F4) regulates transcription of [this gene product] [HTRIdb; PMID 17531812]
4. FOXP3 (Forkhead box protein P3) regulates transcription of [this gene product] [HTRIdb; PMID 20554955]
5. STAT6 (Signal transducer and activator of transcription 6) regulates transcription of [this gene product] [PAZAR; PMID 21828071]

Intercellular roles and location: cell surface, extracellular, intracellular, plasma membrane, plasma membrane transmembrane, receptor, transmembrane

Target: GPR19
Identifier: Q15760
Protein name: Probable G protein-coupled receptor 19